dcst1 (ZFIN:ZDB-GENE-070809-5)
GO-CAM causal activity model. Organism: Danio rerio.

Annotated activities:
- dcst1 acts causally upstream of or within response to mechanical stimulus [direct assay: PMID 23632157]